SMAD3/PIAS3
Type: complex
Organism: Homo sapiens
Identifier: SIGNOR-C204
Members: SMAD3, PIAS3

Targets:
- SMAD3/PIAS3 (complex) down-regulates STAT3. PMID 26194464